# YOD1
Organism: Homo sapiens

Complexes listed under this subunit:
HT_DM_Cluster5: TLDC2, CLIC1, CLIC2, VNN1, VNN2, CLIC3, TGFB1, AMY2A, BCHE, HEXA, HEXB, GSTT2, GSTT2B, AMY1C x3, GLUL, AMY2B, ACHE, CES1, GSTT1, CASP14, GUCY1A2, TCF7, CASP2, BTD, PCYT1A, CASP4, ST13, CASP5, TGFB2, GUCY1A1, GUCY1B1, SSPN, PLA1A, RNF220, YOD1, CES4A, SLC6A19, AMMECR1L, GPR139, CES5A, HIBCH, PAOX, CES3, CASP12, LIPI, GPR142, OXR1, NCOA7, LIPH, ACSF2, SLC25A36, SLC6A18, CLIC6, SLC25A33, PACSIN1, SLC6A16, SLC6A17, SLC6A15, MYG1, TCF7L1, ARFGAP3, SLC6A20, TCF7L2, ACSS2, SMOX, RAB20, CLIC5, LEF1, PACSIN3, PACSIN2, AMMECR1, PCYT1B, CLIC4 [Compleat; PMID 22036573]